L-erythro-3-Methylmalyl-CoA
KEGG compound C06027
Also called: beta-Methylmalyl-CoA; (2R,3S)-2-Methylmalyl-CoA; L-erythro-beta-Methylmalyl-CoA; (2R,3S)-2-Methyl-3-carboxy-3-hydroxypropanoyl-CoA

[Properties]
Formula: C26H42N7O20P3S
Exact mass: 897.1418
Mol weight: 897.64

[Reactions]
Propanoyl-CoA + Glyoxylate <=> L-erythro-3-Methylmalyl-CoA (R00934, EC 4.1.3.24)
L-erythro-3-Methylmalyl-CoA <=> 2-Methylfumaryl-CoA + H2O (R05076, EC 4.2.1.148)

[Pathways]
Glyoxylate and dicarboxylate metabolism (map00630)
C5-Branched dibasic acid metabolism (map00660)
Carbon fixation pathways in prokaryotes (map00720)
Metabolic pathways (map01100)
Microbial metabolism in diverse environments (map01120)
Carbon metabolism (map01200)

[Modules]
Ethylmalonyl pathway (M00373)
3-Hydroxypropionate bi-cycle (M00376)
Methylaspartate cycle (M00740)

[Cross-references]
PubChem: 8299
NIKKAJI: J2.760.961I
